A logical model (Homo sapiens)

- autophagy induction_phenotype: level 1 if csa194 = 1; otherwise 0
   inputs: ATG13-ATG11-ULK1-ATG17_complex (activates)
   PMID 15197469
- IL6_microglia (sa1748): level 1 if sa2527 = 1; otherwise 0
   inputs: IL6_rna (activates)
   PMID 20303880
- IL6_microglia (sa1750): level 1 if (sa150 = 1 or csa302 = 1) and sa1748 = 1 and csa276 = 0; otherwise 0
   inputs: IL6_microglia (sa1748) (activates), Microglia Activation_phenotype (activates), PPARA ligands-PPARA_complex (inhibits), TLR4-AmyloidB_complex_microglia (csa302) (activates)
   PMID 18067990
- NFKB responsive genes: level 1 if sa1454 = 1; otherwise 0
   inputs: NFKB responsive genes_rna_nucleus (sa1454) (activates)
   PMID 11160126
- PK: level 1 if sa107 = 1; otherwise 0
   inputs: PIP3_simple_molecule (activates)
   PMID 9775403
- SPHK1: level 1 if csa211 = 1; otherwise 0
   inputs: NTRK1-NGF_complex_neuron (csa211) (activates)
   PMID 9775403
- sphingosine_simple_molecule: level 1 if sa1825 = 1 and sa1826 = 1; otherwise 0
   inputs: ceramide_simple_molecule (activates), ceramidase (activates)
   PMID 9775403, PMID 17313996, PMID 19303044
- ceramide_simple_molecule: level 1 if (sa1827 = 1 or sa2479 = 1 or sa2474 = 1) and sa1829 = 1 or sa1824 = 1; otherwise 0
   inputs: sphingomyelin (activates), SMPD (activates), oxidative stress_phenotype_neuron (sa2479) (activates), AA_simple_molecule_neuron (sa2474) (activates), sphingosine_simple_molecule (activates)
   PMID 9775403, PMID 17313996, PMID 9354812, PMID 19303044, PMID 20170745, PMID 17313996
- SMPD: level 1 if csa109 = 1; otherwise 0
   inputs: NGFR-NGF_complex (activates)
   PMID 9775403, PMID 17313996
- sphingomyelin: level 1 if sa1825 = 1; otherwise 0
   inputs: ceramide_simple_molecule (activates)
   PMID 17313996
- MAP2K: level 1 if csa211 = 1; otherwise 0
   inputs: NTRK1-NGF_complex_neuron (csa211) (activates)
   PMID 9775403
- AP1_nucleus: level 1 if sa1809 = 1 or sa126 = 1; otherwise 0
   inputs: PK (activates), MAPK1/3_phosphorylated (activates)
   PMID 9775403
- superoxide anion_simple_molecule_neuron: level 1 if sa1835 = 1 or sa1840 = 1 or sa2179 = 1; otherwise 0
   inputs: O2_simple_molecule_neuron (sa1835) (activates), superoxide_simple_molecule (activates), superoxide anion_simple_molecule_mitochondria (activates)
   PMID 17541743, PMID 17541743, PMID 9354812, PMID 9354812
- H2O2_simple_molecule_neuron (sa1837): level 1 if sa1836 = 1 and sa1838 = 1; otherwise 0
   inputs: superoxide anion_simple_molecule_neuron (activates), SOD (activates)
   PMID 17541743, PMID 9354812
- hydroxyl radical_simple_molecule: level 1 if sa1837 = 1; otherwise 0
   inputs: H2O2_simple_molecule_neuron (sa1837) (activates)
   PMID 17541743, PMID 9354812
- superoxide_simple_molecule: level 1 if sa1836 = 1; otherwise 0
   inputs: superoxide anion_simple_molecule_neuron (activates)
   PMID 17541743
- LOO_simple_molecule: level 1 if (sa2153 = 1 or sa1839 = 1) and sa2183 = 1; otherwise 0
   inputs: LO_simple_molecule (activates), AmyloidB fibril (activates), hydroxyl radical_simple_molecule (activates)
   PMID 9354812
- lipid-radical cycles_phenotype: level 1 if sa1842 = 1; otherwise 0
   inputs: LOO_simple_molecule (activates)
   PMID 17541743
- activation of membrane proteins_phenotype: level 1 if sa1843 = 1; otherwise 0
   inputs: lipid-radical cycles_phenotype (activates)
   PMID 17541743
- destruction of membranes_phenotype: level 1 if sa105 = 1; otherwise 0
   inputs: Lipid peroxidation_phenotype (activates)
   PMID 17541743
- aldehydes_phenotype: level 1 if sa105 = 1; otherwise 0
   inputs: Lipid peroxidation_phenotype (activates)
   PMID 17541743
- IRS: level 1 if sa1605 = 1; otherwise 0
   inputs: IGF1R (activates)
   PMID 17313996
- FOXO: level 1 if sa2301 = 1; otherwise 0
   inputs: AKT1_phosphorylated_phosphorylated (activates)
   PMID 17313996
- PTEN: level 1 if sa18 = 1 and sa1858 = 0; otherwise 0
   inputs: TP53 (activates), IFI44 (inhibits)
   PMID 17313996
- DMAPP_simple_molecule: level 1 if sa796 = 1 and sa799 = 1; otherwise 0
   inputs: IPP_simple_molecule (activates), IDI (activates)
   PMID 17467679, PMID 17573124, PMID 15639314
- TRNAU1_rna_don't care: level 1 if sa796 = 1; otherwise 0
   inputs: IPP_simple_molecule (activates)
   PMID 17573124, PMID 15639314
- 7-dehydrocholesterol_simple_molecule: level 1 if sa812 = 1; otherwise 0
   inputs: Lanosterol_simple_molecule (activates)
   PMID 17573124, PMID 16378247, PMID 15639314
- GPP_simple_molecule: level 1 if sa796 = 1 and sa801 = 1; otherwise 0
   inputs: IPP_simple_molecule (activates), FDPS (activates)
   PMID 17467679, PMID 17573124, PMID 16378247, PMID 15639314
- FNTA: level 1 if sa2284 = 0; otherwise 0
   inputs: FTI_simple_molecule (inhibits)
   PMID 17573124
- ARL4C: level 1 if csa274 = 1; otherwise 0
   inputs: ITAM_complex (activates)
   PMID 11494322
- PPP3: level 1 if sa74 = 1 or csa1 = 1; otherwise 0
   inputs: Ca2+_ion_neuron (sa74) (activates), CALM-Ca2+_complex (activates)
   PMID 11494322
- NFAT: level 1 if sa1910 = 1; otherwise 0
   inputs: PPP3 (activates)
   PMID 11494322
- EIF2AK3_phosphorylated_endoplasmic reticulum(ER) (sa1930): level 1 if sa113 = 1; otherwise 0
   inputs: EIF2AK3_phosphorylated_endoplasmic reticulum(ER) (sa113) (activates)
   PMID 15363492
- EIF2A_phosphorylated: level 1 if sa1930 = 1; otherwise 0
   inputs: EIF2AK3_phosphorylated_endoplasmic reticulum(ER) (sa1930) (activates)
   PMID 15363492
- selective chaperone translation_phenotype: level 1 if sa1932 = 1 and sa116 = 0; otherwise 0
   inputs: EIF2A_phosphorylated (activates), ATF6 (inhibits)
   PMID 15363492
- XBP1: level 1 if (sa117 = 1 or sa1942 = 1) and sa2376 = 0; otherwise 0
   inputs: ERN1_phosphorylated (activates), PSEN_phosphorylated (activates), mutant PSEN (inhibits)
   PMID 15363492
- HSPA5_rna: level 1 if sa1935 = 1 or sa116 = 1; otherwise 0
   inputs: XBP1 (activates), ATF6 (activates)
   PMID 15363492
- HSPA5: level 1 if sa1940 = 1; otherwise 0
   inputs: HSPA5_rna (activates)
   PMID 15363492
- PSEN_phosphorylated: level 1 if sa110 = 1; otherwise 0
   inputs: PSEN_endoplasmic reticulum(ER) (activates)
   PMID 15363492
- PGGT1B_neuron (sa1945): level 1 if sa1874 = 1 and sa1944 = 0; otherwise 0
   inputs: PGGT1B_neuron (sa1874) (activates), GGTI (inhibits)
   PMID 17573124
- NFKB responsive genes_rna_nucleus (sa2019): level 1 if csa243 = 1 and csa239 = 0 and csa242 = 0 and csa245 = 0 and csa241 = 0; otherwise 0
   inputs: INPP5K-CSHL1-HDAC-NCOR2_complex (inhibits), NICD-INPP5K-CSHL1-HAT1-HDAC-NCOR2_complex (inhibits), NICD-INPP5K-CSHL1-HAT1_complex (inhibits), NICD-CSHL1-LAG3-HAT1_complex (activates), NICD-LAG3-CSHL1_complex (inhibits)
   PMID 12730322
- HAT1: level 1 if csa243 = 1; otherwise 0
   inputs: NICD-CSHL1-LAG3-HAT1_complex (activates)
   PMID 12730322
- NICD_neuron: level 1 if sa683 = 1; otherwise 0
   inputs: NICD_nucleus (activates)
   PMID 12730322
- TSC: level 1 if (sa2064 = 1 or csa56 = 1 or sa1452 = 1) and sa2301 = 0 and sa2069 = 0 and sa126 = 0; otherwise 0
   inputs: AKT1_phosphorylated_phosphorylated (inhibits), PRKAA2 (activates), APC-AXIN-GSK3B-CTNNB1_complex_neuron (csa56) (activates), IKBK_phosphorylated (activates), RPS6KA1 (inhibits), MAPK1/3_phosphorylated (inhibits)
   PMID 18598780
- RHEB: level 1 if sa2052 = 0; otherwise 0
   inputs: TSC (inhibits)
   PMID 18598780
- FKBP8: level 1 if sa2054 = 0; otherwise 0
   inputs: RHEB (inhibits)
   PMID 18598780
- AKT1S1: level 1 if sa2301 = 0; otherwise 0
   inputs: AKT1_phosphorylated_phosphorylated (inhibits)
   PMID 18598780
- PRKAA2: level 1 if sa2066 = 1; otherwise 0
   inputs: STK11 (activates)
   PMID 18598780
- RPS6KA1: level 1 if sa126 = 1; otherwise 0
   inputs: MAPK1/3_phosphorylated (activates)
   PMID 18598780
- PSMD9: level 1 if sa2052 = 1; otherwise 0
   inputs: TSC (activates)
   PMID 18598780
- HIF: level 1 if sa1669 = 1 and sa2076 = 0; otherwise 0
   inputs: MTOR (activates), VHL (inhibits)
   PMID 18598780
- VEGFA: level 1 if sa2075 = 1; otherwise 0
   inputs: HIF (activates)
   PMID 18598780
- EIF4EBP1: level 1 if sa1669 = 0; otherwise 0
   inputs: MTOR (inhibits)
   PMID 18598780
- RPS6KB: level 1 if sa1669 = 1; otherwise 0
   inputs: MTOR (activates)
   PMID 18598780
- TF: level 1 if csa246 = 1; otherwise 0
   inputs: TF-Fe_complex (activates)
   PMID 19021541
- cGMP_simple_molecule: level 1 if sa2103 = 1 and csa248 = 1; otherwise 0
   inputs: GTP_simple_molecule (activates), unknown receptor-sAPPA_complex (activates)
   PMID 9354812
- PRKG1: level 1 if sa2102 = 1; otherwise 0
   inputs: cGMP_simple_molecule (activates)
   PMID 9354812
- KCN: level 1 if sa2104 = 1; otherwise 0
   inputs: PRKG1 (activates)
   PMID 9354812
- IK_unknown: level 1 if csa250 = 1; otherwise 0
   inputs: NTF-RTK_complex (activates)
   PMID 9354812
- ATP1: level 1 if sa1839 = 0 and sa2181 = 0; otherwise 0
   inputs: hydroxyl radical_simple_molecule (inhibits), HNE_simple_molecule (inhibits)
   PMID 9354812
- Na+_ion_neuron (sa2132): level 1 if sa2131 = 1; otherwise 0
   inputs: ATP1 (activates)
   PMID 9354812
- AmyloidB fibril: level 1 if sa89 = 1; otherwise 0
   inputs: AmyloidB_neuron (sa89) (activates)
   PMID 9354812
- depolarization_phenotype: level 1 if sa2131 = 1; otherwise 0
   inputs: ATP1 (activates)
   PMID 9354812
- CACNA1: level 1 if sa2158 = 1; otherwise 0
   inputs: depolarization_phenotype (activates)
   PMID 9354812
- TX_simple_molecule: level 1 if sa157 = 1; otherwise 0
   inputs: PG_simple_molecule_neuron (activates)
   PMID 9354812
- oxyradical_simple_molecule: level 1 if (sa2167 = 1 or sa2378 = 1) and sa159 = 1; otherwise 0
   inputs: AA_simple_molecule_neuron (sa159) (activates), ALOX (activates), PTGS (activates)
   PMID 9354812
- PLA2G1B: level 1 if sa74 = 1; otherwise 0
   inputs: Ca2+_ion_neuron (sa74) (activates)
   PMID 9354812
- H2O_simple_molecule_neuron: level 1 if (sa2174 = 1 or sa2178 = 1) and sa1837 = 1; otherwise 0
   inputs: H2O2_simple_molecule_neuron (sa1837) (activates), CAT (activates), GPX (activates)
   PMID 9354812
- GSSG_simple_molecule: level 1 if sa2177 = 1 and sa2178 = 1; otherwise 0
   inputs: GSH_simple_molecule (activates), GPX (activates)
   PMID 9354812
- GSH_simple_molecule: level 1 if sa2176 = 1 and sa2175 = 1; otherwise 0
   inputs: GSSG_simple_molecule (activates), GSR (activates)
   PMID 9354812
- superoxide anion_simple_molecule_mitochondria: level 1 if sa74 = 1; otherwise 0
   inputs: Ca2+_ion_neuron (sa74) (activates)
   PMID 9354812
- HNE_simple_molecule: level 1 if sa1842 = 1; otherwise 0
   inputs: LOO_simple_molecule (activates)
   PMID 9354812
- LO_simple_molecule: level 1 if (sa1839 = 1 or sa2153 = 1) and sa1841 = 1; otherwise 0
   inputs: PUFA_simple_molecule (activates), hydroxyl radical_simple_molecule (activates), AmyloidB fibril (activates)
   PMID 9354812
- STXBP1: level 1 if csa260 = 1; otherwise 0
   inputs: APP-APBA1_complex (activates)
   PMID 12927332
- CASK: level 1 if csa260 = 1; otherwise 0
   inputs: APP-APBA1_complex (activates)
   PMID 12927332
- STX: level 1 if sa2211 = 1; otherwise 0
   inputs: STXBP1 (activates)
   PMID 12927332
- synaptic vesicle release_phenotype: level 1 if sa2215 = 1; otherwise 0
   inputs: STX (activates)
   PMID 12927332
- LIN7: level 1 if sa2213 = 1; otherwise 0
   inputs: CASK (activates)
   PMID 12927332
- protein trafficking_phenotype: level 1 if sa2218 = 1; otherwise 0
   inputs: LIN7 (activates)
   PMID 12927332
- BAD_neuron (sa2223): level 1 if sa19 = 1 and sa1910 = 1; otherwise 0
   inputs: BAD_neuron (sa19) (activates), PPP3 (activates)
- TNF_microglia (sa2241): level 1 if sa2240 = 1 and sa150 = 1 and csa276 = 0; otherwise 0
   inputs: TNF_microglia (sa2240) (activates), Microglia Activation_phenotype (activates), PPARA ligands-PPARA_complex (inhibits)
   PMID 18067990
- PTGS2_neuron (sa2249): level 1 if sa155 = 1; otherwise 0
   inputs: PTGS2_rna (activates)
   PMID 10696521
- PTGS2_neuron (sa2252): level 1 if sa2249 = 1; otherwise 0
   inputs: PTGS2_neuron (sa2249) (activates)
   PMID 9354812
- COX: level 1 if (sa297 = 1 or sa630 = 1) and sa71 = 0; otherwise 0
   inputs: Oligomeric AmyloidB (inhibits), Q_simple_molecule_mitochondria (sa297) (activates), estrogen_simple_molecule_inner membrane (activates)
- DAG_simple_molecule_neuron (sa2281): level 1 if sa1825 = 1; otherwise 0
   inputs: ceramide_simple_molecule (activates)
   PMID 17313996
- DAG_simple_molecule_neuron (sa2283): level 1 if csa158 = 1 and sa70 = 1; otherwise 0
   inputs: DAG-IP3_complex (activates), PLCB (activates)
   PMID 9495564, PMID 9775403, PMID 17313996, PMID 11494322
- AKT1_phosphorylated_phosphorylated: level 1 if sa635 = 1 or sa1325 = 1 or sa89 = 1 or sa74 = 1; otherwise 0
   inputs: PDK1_phosphorylated (activates), WISP1 (activates), AmyloidB_neuron (sa89) (activates), Ca2+_ion_neuron (sa74) (activates)
   PMID 12711016, PMID 18270696, PMID 15960984, PMID 15024710, PMID 16880719, PMID 17313996
- Unknown TF: level 1 if sa1526 = 1; otherwise 0
   inputs: MAPK_phenotype (activates)
   PMID 11193159
- RARE target genes_rna: level 1 if csa42 = 1 and csa41 = 0; otherwise 0
   inputs: NCOR1-RXR-RARA_complex (inhibits), NCOA-RXR-RARA-ATRA_complex (activates)
   PMID 18071033
- PLCG: level 1 if sa1907 = 1 or csa211 = 1; otherwise 0
   inputs: ARL4C (activates), NTRK1-NGF_complex_neuron (csa211) (activates)
   PMID 9775403, PMID 11494322
- release free radicals_phenotype: level 1 if sa150 = 1; otherwise 0
   inputs: Microglia Activation_phenotype (activates)
   PMID 10696521
- learning and memory_phenotype: level 1 if sa2315 = 1; otherwise 0
   inputs: RARE target genes_rna (activates)
   PMID 18071033
- CASP2_neuron (sa2327): level 1 if sa1302 = 1; otherwise 0
   inputs: CASP2_neuron (sa1302) (activates)
   PMID 15033800
- 60S: level 1 if sa1115 = 1; otherwise 0
   inputs: IL1B_neuron (sa1115) (activates)
   PMID 19021541
- Abnormal ceramide accumulation_phenotype: level 1 if sa1156 = 1 or sa1155 = 1 or sa1154 = 1 or sa1160 = 1 or sa1159 = 1; otherwise 0
   inputs: SMPD2_Lysosome (activates), SMPD2_late endosome (activates), SMPD2_early endosome (activates), SMPD2_trans-Golgi network (TGN) (activates), SMPD2_Golgi apparatus (activates)
   PMID 14597144, PMID 14597144, PMID 14597144, PMID 14597144, PMID 14597144
- PS exposure_phenotype: level 1 if sa2349 = 1 and sa1415 = 1 and sa468 = 0; otherwise 0
   inputs: Cell membrane_phenotype (activates), CTNNB1_neuron (inhibits), CASP1_neuron (activates)
   PMID 15024710
- Abnormal cell function_phenotype: level 1 if sa2350 = 1; otherwise 0
   inputs: PS exposure_phenotype (activates)
   PMID 15024710
- C31: level 1 if sa32 = 1 and sa123 = 1; otherwise 0
   inputs: APP_neuron (activates), CASP3 (activates)
   PMID 15960984
- 50kDa fragment: level 1 if sa2363 = 1 and sa123 = 1; otherwise 0
   inputs: MAPT (activates), CASP3 (activates)
   PMID 15960984
- Ubiquinone_simple_molecule: level 1 if sa806 = 1 or sa803 = 1; otherwise 0
   inputs: GGPP_simple_molecule (activates), Farnesyl PP_simple_molecule (activates)
   PMID 17467679, PMID 16378247, PMID 17467679, PMID 16378247
- mutant PSEN: level 1 if sa119 = 1; otherwise 0
   inputs: ER stress_phenotype (activates)
   PMID 15363492
- inflammatory response_phenotype: level 1 if sa193 = 1; otherwise 0
   inputs: GRN (activates)
   PMID 18328591
- processing_phenotype: level 1 if sa1526 = 1; otherwise 0
   inputs: MAPK_phenotype (activates)
- excitotoxin_simple_molecule: level 1 if sa150 = 1; otherwise 0
   inputs: Microglia Activation_phenotype (activates)
   PMID 18067990
- NO_simple_molecule_microglia: level 1 if sa150 = 1; otherwise 0
   inputs: Microglia Activation_phenotype (activates)
   PMID 18067990
- TNF_microglia (sa2412): level 1 if sa150 = 1; otherwise 0
   inputs: Microglia Activation_phenotype (activates)
   PMID 18067990
- TNFB: level 1 if sa150 = 1; otherwise 0
   inputs: Microglia Activation_phenotype (activates)
   PMID 18067990
- NUDT6: level 1 if sa150 = 1; otherwise 0
   inputs: Microglia Activation_phenotype (activates)
   PMID 18067990
- neurotoxin_phenotype: level 1 if sa2411 = 1 or sa2410 = 1 or sa2412 = 1 or sa2414 = 1 or sa2416 = 1; otherwise 0
   inputs: NO_simple_molecule_microglia (activates), excitotoxin_simple_molecule (activates), TNF_microglia (sa2412) (activates), TNFB (activates), NUDT6 (activates)
   PMID 9354812, PMID 9354812, PMID 9354812, PMID 9354812, PMID 9354812
- ROS_simple_molecule_microglia: level 1 if (csa279 = 1 or csa278 = 1) and sa2420 = 1 or sa2614 = 1 and sa2546 = 1; otherwise 0
   inputs: ROS production_phenotype (activates), AGER-AmyloidB fibril_complex (activates), SCAR-AmyloidB fibril_complex (activates), unknown_unknown_microglia (sa2614) (activates), AmyloidB_microglia (activates)
   PMID 9354812
- GSK3B: level 1 if sa1608 = 1 and sa1613 = 0; otherwise 0
   inputs: AKT1 (activates), SFK (inhibits)
   PMID 16504486
- ACh production_phenotype: level 1 if csa102 = 1; otherwise 0
   inputs: NTRK1-NGF_complex_neuron (csa102) (activates)
   PMID 17404842
- NFKB_neuron: level 1 if csa111 = 1; otherwise 0
   inputs: NGFR-AmyloidB_complex (activates)
   PMID 11193159, PMID 18049445, PMID 16893414, PMID 9354812
- sphingomyelin_hydroxylated: level 1 if sa1829 = 1 and csa249 = 1; otherwise 0
   inputs: sphingomyelin (activates), unkown receptor-TNF_complex (activates)
   PMID 9354812
- HMGB1: level 1 if sa97 = 1; otherwise 0
   inputs: NO_simple_molecule_neuron (activates)
   PMID 18049445
- MIF: level 1 if sa97 = 1; otherwise 0
   inputs: NO_simple_molecule_neuron (activates)
   PMID 18049445
- IL6_neuron: level 1 if sa97 = 1 or sa136 = 1; otherwise 0
   inputs: NO_simple_molecule_neuron (activates), activate microglia inflammatory processes_phenotype (activates)
   PMID 18049445
- TNF_neuron: level 1 if sa97 = 1; otherwise 0
   inputs: NO_simple_molecule_neuron (activates)
   PMID 18049445
- G2/M checkpoint_phenotype: level 1 if sa343 = 1; otherwise 0
   inputs: G2_phenotype (activates)
   PMID 14555242
- G1/S checkpoint_phenotype: level 1 if sa349 = 1; otherwise 0
   inputs: G1_phenotype (activates)
   PMID 14555242
- AA_simple_molecule_neuron (sa2474): level 1 if (sa2478 = 1 or sa2487 = 1) and sa2472 = 1; otherwise 0
   inputs: phosphatidylcholine_simple_molecule (activates), Ca2+ increase_phenotype (activates), PLA2G4A (activates)
   PMID 19303044, PMID 20170745
- Eicosanoid_simple_molecule: level 1 if (sa2493 = 1 or sa2494 = 1) and sa2474 = 1; otherwise 0
   inputs: AA_simple_molecule_neuron (sa2474) (activates), COX  (activates), LOX (activates)
   PMID 19303044
- Mitochondrial dysfunction_phenotype_neuron: level 1 if sa1825 = 1; otherwise 0
   inputs: ceramide_simple_molecule (activates)
   PMID 20170745
- Caspase cascade_phenotype: level 1 if sa2480 = 1; otherwise 0
   inputs: Mitochondrial dysfunction_phenotype_neuron (activates)
   PMID 20170745
- Apoptosis_phenotype: level 1 if sa2475 = 1 or sa1825 = 1 or sa2481 = 1 or sa2864 = 1; otherwise 0
   inputs: Eicosanoid_simple_molecule (activates), ceramide_simple_molecule (activates), Caspase cascade_phenotype (activates), sphingoshine1-P_simple_molecule (activates)
   PMID 19303044, PMID 19303044, PMID 20170745
- ceramide-1-P_simple_molecule: level 1 if sa1825 = 1; otherwise 0
   inputs: ceramide_simple_molecule (activates)
   PMID 20170745
- Proinflammetion_phenotype: level 1 if sa2485 = 1; otherwise 0
   inputs: ceramide-1-P_simple_molecule (activates)
   PMID 20170734
- TLR4: level 1 if csa284 = 1; otherwise 0
   inputs: TLR4-AmyloidB_complex_microglia (csa284) (activates)
   PMID 20303880
- IL6_rna: level 1 if sa2536 = 1 or sa2538 = 1; otherwise 0
   inputs: AP1_microglia (activates), NFKB_microglia (sa2538) (activates)
   PMID 20303880
- IL1B_rna_microglia: level 1 if sa2536 = 1 or sa2538 = 1; otherwise 0
   inputs: AP1_microglia (activates), NFKB_microglia (sa2538) (activates)
   PMID 20303880
- IL1B_microglia: level 1 if sa2530 = 1; otherwise 0
   inputs: IL1B_rna_microglia (activates)
   PMID 20303880
- TNFA_rna_microglia: level 1 if sa2536 = 1 or sa2538 = 1; otherwise 0
   inputs: AP1_microglia (activates), NFKB_microglia (sa2538) (activates)
   PMID 20303880
- TNFA_microglia: level 1 if sa2533 = 1; otherwise 0
   inputs: TNFA_rna_microglia (activates)
   PMID 20303880
- AP1_microglia: level 1 if csa286 = 1 or csa287 = 1 or csa289 = 1; otherwise 0
   inputs: VLDR-APOE_complex (activates), LRP1-APOE_complex (activates), RAGE-AmyloidB_complex (activates)
   PMID 20303880
- NFKB_microglia (sa2538): level 1 if csa286 = 1 or csa287 = 1 or csa289 = 1; otherwise 0
   inputs: VLDR-APOE_complex (activates), LRP1-APOE_complex (activates), RAGE-AmyloidB_complex (activates)
   PMID 20303880
- activate microglia_phenotype: level 1 if csa288 = 1 or sa2555 = 1 or sa2558 = 1; otherwise 0
   inputs: P2X7-ATP_complex (activates), IL1B_astrocyte (activates), TNFA_astrocyte (activates)
   PMID 20303880, PMID 20303880, PMID 20303880
- speck-like protein: level 1 if csa291 = 1; otherwise 0
   inputs: NALP-AmyloidB_complex (activates)
   PMID 20303880
- AmyloidB_microglia: level 1 if csa296 = 1 or csa297 = 1 or csa298 = 1 or csa306 = 1; otherwise 0
   inputs: CD36-AmyloidB_complex (activates), SRA1-AmyloidB_complex (activates), SRA2-AmyloidB_complex (activates), TLR9-AmyloidB_complex (activates)
   PMID 20303880, PMID 20552234
- IL1B_rna_astrocyte: level 1 if sa2559 = 1; otherwise 0
   inputs: AP1_astrocyte (activates)
   PMID 20303880
- IL1B_astrocyte: level 1 if sa2554 = 1; otherwise 0
   inputs: IL1B_rna_astrocyte (activates)
   PMID 20303880
- TNFA_rna_astrocyte: level 1 if sa2560 = 1; otherwise 0
   inputs: NFKB_astrocyte (activates)
   PMID 20303880
- TNFA_astrocyte: level 1 if sa2557 = 1; otherwise 0
   inputs: TNFA_rna_astrocyte (activates)
   PMID 20303880
- activate astrocyte_phenotype: level 1 if sa2531 = 1 or sa2534 = 1; otherwise 0
   inputs: IL1B_microglia (activates), TNFA_microglia (activates)
   PMID 20303880, PMID 20303880
- IL1B_neuron (sa2573): level 1 if sa2531 = 1 or sa2555 = 1; otherwise 0
   inputs: IL1B_microglia (activates), IL1B_astrocyte (activates)
   PMID 20303880, PMID 20303880
- TNFA_neuron: level 1 if sa2534 = 1 or sa2558 = 1; otherwise 0
   inputs: TNFA_microglia (activates), TNFA_astrocyte (activates)
   PMID 20303880, PMID 20303880
- FPRL1_microglia (sa2590): level 1 if sa2606 = 1; otherwise 0
   inputs: FPRL1_rna (activates)
   PMID 19388207
- FPRL1_microglia (sa2591): level 1 if (sa2595 = 1 or sa2596 = 1 or sa2597 = 1) and sa2590 = 1; otherwise 0
   inputs: FPRL1_microglia (sa2590) (activates), phospholipase A2 (activates), phospholipase C (activates), phospholipase D (activates)
   PMID 19388207
- AmyloidB1-42_microglia (sa2598): level 1 if csa294 = 1; otherwise 0
   inputs: FPRL1-AmyloidB1-42_complex (activates)
   PMID 19388207
- chemotaxis_simple_molecule: level 1 if sa2601 = 1 and csa293 = 1; otherwise 0
   inputs: unknown_unknown_microglia (sa2601) (activates), FPRL1-lipoxinA4_complex (activates)
   PMID 19388207
- phagocytosis_phenotype: level 1 if sa2602 = 1 or csa295 = 1; otherwise 0
   inputs: chemotaxis_simple_molecule (activates), TREM1-DAP12_complex (activates)
   PMID 19388207, PMID 19388207
- FPRL1_rna: level 1 if sa2240 = 1 or sa2609 = 1; otherwise 0
   inputs: TNF_microglia (sa2240) (activates), INFG (activates)
   PMID 19388207
- cytokines: level 1 if sa2546 = 1; otherwise 0
   inputs: AmyloidB_microglia (activates)
   PMID 19388207
- AmyloidB deposit_phenotype: level 1 if sa2546 = 1; otherwise 0
   inputs: AmyloidB_microglia (activates)
- proinflammation_phenotype: level 1 if sa2625 = 1 or sa2626 = 1; otherwise 0
   inputs: IRF (activates), NFKB_microglia (sa2626) (activates)
   PMID 19388207, PMID 19388207
- cell surviving response_phenotype: level 1 if sa2626 = 1 or sa2625 = 1; otherwise 0
   inputs: NFKB_microglia (sa2626) (activates), IRF (activates)
   PMID 19388207, PMID 19388207
- IRF: level 1 if sa2627 = 1; otherwise 0
   inputs: TLRs (activates)
   PMID 19388207
- NFKB_microglia (sa2626): level 1 if (sa2627 = 1 or sa2642 = 1) and sa2538 = 1; otherwise 0
   inputs: NFKB_microglia (sa2538) (activates), TLRs (activates), RIPK2 (activates)
   PMID 19388207
- inflammation_phenotype: level 1 if sa2627 = 1 and csa295 = 1 or sa2629 = 1 and csa295 = 1 or sa2630 = 1; otherwise 0
   inputs: TLRs (activates), TREM1-DAP12_complex (activates), NLRs (activates), NALP3 (activates)
   PMID 19388207, PMID 19388207, PMID 19388207
- NALP3: level 1 if sa2632 = 1; otherwise 0
   inputs: K+_ion (activates)
   PMID 19388207
- CASP1_microglia: level 1 if sa2630 = 1; otherwise 0
   inputs: NALP3 (activates)
   PMID 19388207
- RIPK2: level 1 if sa2643 = 1 or sa2644 = 1; otherwise 0
   inputs: NOD1 (activates), NOD2 (activates)
   PMID 19388207
- MAPK signaling pathway_phenotype: level 1 if sa2622 = 1; otherwise 0
   inputs: proinflammation_phenotype (activates)
- neurotoxic effect_phenotype: level 1 if sa2685 = 1; otherwise 0
   inputs: MAPK signaling pathway_phenotype (activates)
- CREB: level 1 if sa2756 = 1; otherwise 0
   inputs: PP1 (activates)
   PMID 19170166
- PP1: level 1 if sa2762 = 1 or sa2763 = 1; otherwise 0
   inputs: CN (activates), AmyloidB_neuron (sa2763) (activates)
   PMID 19170166
- CN: level 1 if sa2764 = 1; otherwise 0
   inputs: Ca2+_ion_neuron (sa2764) (activates)
   PMID 19170166
- Ca2+_ion_neuron (sa2764): level 1 if csa315 = 1 or sa2774 = 1 or csa323 = 1; otherwise 0
   inputs: AmyloidB-NMDAR_complex (activates), NR1/NR2BR (activates), Insulin-NMDAR_complex (activates)
   PMID 21382433, PMID 21435176
- Na+_ion_neuron (sa2766): level 1 if csa315 = 1; otherwise 0
   inputs: AmyloidB-NMDAR_complex (activates)
   PMID 19170166
- AMPAR: level 1 if sa2770 = 1; otherwise 0
   inputs: AMPAR  (activates)
   PMID 19170166
- NMDAR_neuron (sa2772): level 1 if sa2771 = 1 and sa2769 = 1; otherwise 0
   inputs: NMDAR_neuron (sa2771) (activates), AMPAR (activates)
- NR1/NR2BR: level 1 if sa2775 = 1 or sa2776 = 1; otherwise 0
   inputs: FYN_neuron (sa2775) (activates), PSD95 (activates)
   PMID 21382433
- FOXO1: level 1 if sa2301 = 0; otherwise 0
   inputs: AKT1_phosphorylated_phosphorylated (inhibits)
   PMID 19732809, PMID 21074472
- glucose_simple_molecule: level 1 if sa2823 = 1 or sa2824 = 1 or sa2826 = 1; otherwise 0
   inputs: GLUT1 (activates), GLUT3 (activates), GLUT (activates)
   PMID 19732809, PMID 21074472, PMID 21262392, PMID 21435176
- Glc6P_simple_molecule: level 1 if sa2816 = 1 and sa2829 = 1; otherwise 0
   inputs: glucose_simple_molecule (activates), Hexokinase (activates)
   PMID 21074472, PMID 19732809
- Fru6P_simple_molecule: level 1 if sa2817 = 1 and sa2830 = 1; otherwise 0
   inputs: Glc6P_simple_molecule (activates), Phosphoglucose isomerase (activates)
   PMID 21074472, PMID 19732809
- GlcNH26P_simple_molecule: level 1 if sa2818 = 1 and sa2832 = 1; otherwise 0
   inputs: Fru6P_simple_molecule (activates), GFAT (activates)
   PMID 21074472, PMID 19732809
- GlcNAc6P_simple_molecule: level 1 if sa2819 = 1 and sa2831 = 1; otherwise 0
   inputs: GlcNH26P_simple_molecule (activates), Glucosamine-6-phosphate acetyl transferase (activates)
   PMID 21074472, PMID 19732809
- GlcNAc1P_simple_molecule: level 1 if sa2820 = 1 and sa2839 = 1; otherwise 0
   inputs: GlcNAc6P_simple_molecule (activates), Phospho-N-acetylglucosamine mutase (activates)
   PMID 21074472, PMID 19732809
- UDP-GlcNAc_simple_molecule: level 1 if sa2821 = 1 and sa2840 = 1; otherwise 0
   inputs: GlcNAc1P_simple_molecule (activates), Uridine di-phospho-N-acetylglucosamine pyrophosphorylase (activates)
   PMID 21074472, PMID 19732809
- GLUT: level 1 if sa2828 = 1; otherwise 0
   inputs: PKC (activates)
- PKC: level 1 if sa2764 = 1 or sa635 = 1; otherwise 0
   inputs: Ca2+_ion_neuron (sa2764) (activates), PDK1_phosphorylated (activates)
   PMID 19026743
- O-GlcNAcylated MAPT: level 1 if sa2834 = 1 and sa2841 = 1; otherwise 0
   inputs: MAPT _neuron (sa2834) (activates), OGT (activates)
   PMID 19732809, PMID 21074472
- sphingoshine1-P_simple_molecule: level 1 if sa1824 = 1 and sa1823 = 1; otherwise 0
   inputs: sphingosine_simple_molecule (activates), SPHK1 (activates)
   PMID 9775403, PMID 17313996, PMID 19303044, PMID 20170745

This is Executable_file_for_Alzheimer_model_BCC (SBML model, repository soli/trap-spaces-as-siphons).

Organism: Homo sapiens (part 5 of 5)